Organism: Homo sapiens
Type: enzyme
EC: 1.3.1.70
Location: Endoplasmic reticulum membrane; Multi-pass membrane protein
General function: Involved in delta14-sterol reductase activity
Specific function: Involved in the conversion of lanosterol to cholesterol.
Domains: ERG4_ERG24 (PF01222)

Reactions:
reaction R05639 (experimental data)
reaction R07483 (experimental data)

Pathways:
Alendronate Action Pathway (SMP00095); Atorvastatin Action Pathway (SMP00131); Cerivastatin Action Pathway (SMP00111); CHILD Syndrome (SMP00387); Cholesteryl ester storage disease (SMP00508); Chondrodysplasia Punctata II, X Linked Dominant (CDPX2) (SMP00388); Desmosterolosis (SMP00386); Fluvastatin Action Pathway (SMP00119); Hyper-IgD syndrome (SMP00509); Hypercholesterolemia (SMP00209); Ibandronate Action Pathway (SMP00079); Lovastatin Action Pathway (SMP00099); Lysosomal Acid Lipase Deficiency (Wolman Disease) (SMP00319); Mevalonic aciduria (SMP00510); Pamidronate Action Pathway (SMP00117); Pravastatin Action Pathway (SMP00089); Risedronate Action Pathway (SMP00112); Rosuvastatin Action Pathway (SMP00092); Simvastatin Action Pathway (SMP00082); Smith-Lemli-Opitz Syndrome (SLOS) (SMP00389); Steroid Biosynthesis (SMP00023); Steroid biosynthesis (map00100); Wolman disease (SMP00511); Zoledronate Action Pathway (SMP00107)

Associated metabolites:
4,4-Dimethylcholesta-8,14,24-trienol; 4,4-Dimethyl-5a-cholesta-8,24-dien-3-b-ol; 4alpha-Methylfecosterol; delta8,14-Sterol; NADP; NADPH; Hydrogen Ion

Gene Ontology:
Biological process: cholesterol biosynthetic process
Cellular component: endoplasmic reticulum membrane; integral to plasma membrane
Component: membrane; cell part
Molecular function: delta14-sterol reductase activity

References:
PMID 14702039, PMID 15489334, PMID 9615229, PMID 9878250, PMID 11784322

Protein: Delta(14)-sterol reductase (gene TM7SF2, UniProt O76062, HMDBP00262, locus 11q13); also called Another new gene 1 protein, C-14 sterol reductase, Delta-14-SR, Putative sterol reductase SR-1, Sterol C14-reductase, Transmembrane 7 superfamily member 2